Biosynthesis of type II polyketide products in Staphylococcus aureus
Subsystem of Staphylococcus aureus N315 (BioModels MODEL2007150001), a genome-scale metabolic model of Staphylococcus aureus. It holds 1 reaction.
The model assigns no subsystems; reactions are grouped by the KEGG pathway of their KEGG reaction, so a group may be only a fragment of its pathway.

1. FMNH2:NAD+ oxidoreductase, EC 1.5.1.36, 1.5.1.39, 1.5.1.41, 1.5.1.42
   Reduced FMN + NAD+ <-> FMN + NADH + H+  (cytosol)
   KEGG R05705